A KEGG ortholog group

## Reactions catalysed
* Butanoyl-CoA + Acetate <=> Butanoic acid + Acetyl-CoA (R01179)
* Acetoacetyl-CoA + Acetate <=> Acetoacetate + Acetyl-CoA (R01359)
* Butanoyl-CoA + Acetoacetate <=> Butanoic acid + Acetoacetyl-CoA (R01365)
* 3-Hydroxy-5-oxohexanoate + Acetyl-CoA <=> 3-Hydroxy-5-oxohexanoyl-CoA + Acetate (R07832)

## Pathways
* Lysine degradation (map00310)
* Aminobenzoate degradation (map00627)
* Butanoate metabolism (map00650)
* Metabolic pathways (map01100)
* Microbial metabolism in diverse environments (map01120)
* Two-component system (map02020)

## Functional classification
* Enzymes > 2. Transferases > 2.8  Transferring sulfur-containing groups > 2.8.3  CoA-transferases > 2.8.3.8  acetate CoA-transferase
* Enzymes > 2. Transferases > 2.8  Transferring sulfur-containing groups > 2.8.3  CoA-transferases > 2.8.3.9  butyrate---acetoacetate CoA-transferase

The ortholog described above: acetate CoA/acetoacetate CoA-transferase beta subunit
KEGG ortholog K01035
Symbol: atoA
EC: 2.8.3.8, 2.8.3.9

## Genes in model organisms
* Escherichia coli K-12 MG1655: atoA
* Bacillus subtilis subsp. subtilis 168: yodR

## Cross-references
* COG: COG2057
* GO: 0008775 0047371

## References
* Jenkins LS and Nunn WD. Genetic and molecular characterization of the genes involved in short-chain fatty acid degradation in Escherichia coli: the ato system. J Bacteriol 169:42-52 (1987) PMID:3025185
* Kreimeyer A et al. Identification of the last unknown genes in the fermentation pathway of lysine. J Biol Chem 282:7191-7 (2007) doi:10.1074/jbc.M609829200
